Organism: Acidiphilium cryptum (strain JF-5)

Member: Acyl carrier protein, gene acpP (Acry_1527), UniProt A5FYQ3
  Location: Cytoplasm
  Function: Carrier of the growing fatty acid chain in fatty acid biosynthesis.
  Evidence for the pathway: by sequence model
Member: Beta-ketoacyl-[acyl-carrier-protein] synthase III, gene fabH (Acry_0269), UniProt A5FV65, EC 2.3.1.180
  malonyl-[ACP] + acetyl-CoA + H(+) = 3-oxobutanoyl-[ACP] + CO2 + CoA [RHEA:12080]
  Location: Cytoplasm
  Evidence for the pathway: by sequence model

Pathway: fatty acid biosynthesis (lipid metabolism) in Acidiphilium cryptum (strain JF-5).
